N-(2-(2-methoxy-6H-dipyrido(2,3-a-3,2-e)pyrrolizin-11-yl)ethyl)-2-furamide
Rattus norvegicus, Comparative Toxicogenomics Database, MeSH C550454

Effects on cell and tissue processes:
- N-(2-(2-methoxy-6H-dipyrido(2,3-a-3,2-e)pyrrolizin-11-yl)ethyl)-2-furamide inhibits the reaction [Paraquat results in increased cell death], in Pulmonary Alveoli, Alveolar Epithelial Cells, Cells, Cultured (PMID 22289031)
- N-(2-(2-methoxy-6H-dipyrido(2,3-a-3,2-e)pyrrolizin-11-yl)ethyl)-2-furamide inhibits the reaction [Paraquat results in increased lipid catabolic process], in Brain (PMID 22289031)
